Expected metabolic pathway for butyrate in the heart
Hyperpolarized Butyrate: A Metabolic Probe of Short Chain Fatty Acid Metabolism in the Heart. Daniel R Ball, et al. Magn Reson Med. 2014 Jan;71(5):1663-1669. PMC4238803, F1

Expected metabolic pathway for butyrate in the heart. The injected [1-13C]butyrate should be converted into β-hydroxybutyryl-CoA and acetoacetyl-CoA before subsequent conversion into either the ketone bodies (acetoacetate and β-hydroxybutyrate) or acetyl-CoA (for entry into the TCA cycle).
